BIRC5
Organism: Homo sapiens

Complexes listed under this subunit:
BIRC5 x2, SGO1 x2 [PDB; PDB:4a0i]
HBXIP-survivin: BIRC5, LAMTOR5 [SPIKE]
BIRC5 x2, DIABLO x2 [PDB; PDB:3uij, PDB:3uih]
BIRC5 x3, CDCA8 x3 [PDB, hu.MAP, hu.MAP2, hu.MAP3; PDB:2rax, PDB:2raw]
Survivin homodimer complex: BIRC5 x2 [CORUM, ComplexPortal, PDB; PMID 10876248, 14755292; PDB:1f3h, PDB:3ueg, PDB:4a0j, PDB:1e31, PDB:3uii, PDB:6sho, PDB:3uik, PDB:3uei]